Ala-His (cpd11584) in ModelSEED biochemistry

formula C9H15N4O3, charge 1, mass 226.0; SMILES C[C@H]([NH3+])C(=O)N[C@@H](Cc1c[nH]c[nH+]1)C(=O)[O-]; InChIKey XZWXFWBHYRFLEF-FSPLSTOPSA-O

Synonyms: (2S)-2-{[(2S)-2-azaniumylpropanoyl]amino}-3-(1H-imidazol-5-yl)propanoate; AH zwitterion; Alanylhistidine; L-Ala-L-His zwitterion; L-alanyl-L-histidine; L-alanyl-L-histidine zwitterion; alanyl-histidine; alanylhistidine zwitterion

MetaCyc CPD-13401; ChEBI 74388

Formed in:
- H2O [inside] + ATP [inside] + Ala-His [outside] => ADP [inside] + Phosphate [inside] + H+ [inside] + Ala-His [inside] (rxn05543, EC 3.6.3.23, 3.A.1.5.-)
- ATP + L-Alanine + L-Histidine <=> ADP + Phosphate + Ala-His (rxn09931)
- 2 H+ [outside] + Ala-His [outside] <=> 2 H+ [inside] + Ala-His [inside] (rxn12594)
Consumed in:
- H2O + Ala-His <=> L-Alanine + H+ + L-Histidine (rxn12642, EC 3.4.13.18)